MNXR158729: Acyl Coenzyme A:Cholesterol O-Acyltransferase

Reaction: Cholesterol-Ester-9-Heptade (MNXM1092258) + CoA (MNXM727276) = (9Z)-heptadecenoyl-CoA (MNXM1101929) + cholesterol (MNXM726122)
Not balanced or not checked.
Compounds:
- Cholesterol-Ester-9-Heptade (MNXM1092258; biggM:M01485)
- CoA (MNXM727276; chebi:57287), C21H32N7O16P3S, charge -4, SMILES CC(C)(COP(=O)([O-])OP(=O)([O-])OC[C@H]1O[C@@H](N2C=NC3=C2N=CN=C3N)[C@H](O)[C@@H]1OP(=O)([O-])[O-])[C@@H](O)C(=O)NCCC(=O)NCCS
- (9Z)-heptadecenoyl-CoA (MNXM1101929; chebi:74308), C38H62N7O17P3S, charge -4, SMILES CCCCCCC/C=C\CCCCCCCC(=O)SCCNC(=O)CCNC(=O)[C@H](O)C(C)(C)COP(=O)([O-])OP(=O)([O-])OC[C@H]1O[C@@H](N2C=NC3=C2N=CN=C3N)[C@H](O)[C@@H]1OP(=O)([O-])[O-]
- cholesterol (MNXM726122; chebi:16113), C27H46O, charge 0, SMILES CC(C)CCC[C@@H](C)[C@H]1CC[C@H]2[C@@H]3CC=C4C[C@@H](O)CC[C@]4(C)[C@H]3CC[C@]12C

The same reaction in each source database:
- BiGG HMR_3637 (Acyl Coenzyme A:Cholesterol O-Acyltransferase): Coenzyme A + Cholesterol-Ester-9-Heptade = Chsterol c + 9Z-Heptadecenoyl Coenzyme A
